Organism: Homo sapiens

Receptors in cell-cell communication lists:
ADORA1 (Adenosine receptor A1): listed by MEBOCOST, MetaLinksDB; metabolite receptor; metabolite binding; score 676; PMID 32417395
TRPM4 (Transient receptor potential cation channel subfamily M member 4): listed by MEBOCOST, MetaLinksDB; metabolite receptor; channel; metabolite inhibition; metabolite activation
ADORA2A (Adenosine receptor A2a): listed by MetaLinksDB; metabolite binding; score 571
ADORA2B (Adenosine receptor A2b): listed by MetaLinksDB; metabolite binding; score 529
GPR149 (Probable G protein-coupled receptor 149): listed by MetaLinksDB; metabolite binding; score 498
P2RY1 (P2Y purinoceptor 1): listed by MetaLinksDB; metabolite binding; score 522
P2RY2 (P2Y purinoceptor 2): listed by MetaLinksDB; metabolite binding; score 600
RET (Proto-oncogene tyrosine-protein kinase receptor Ret): listed by MetaLinksDB; metabolite binding; score 800

Ligand: Adenosine monophosphate